mTORC2 complex (mTOR/FRAP1, LST8, mAVO3/RICTOR)

Organism: Homo sapiens

Subunits:
Serine/threonine-protein kinase mTOR (MTOR, UniProt P42345), EC 2.7.11.1. Kinase subunit of both mTORC1 and mTORC2, which regulate cell growth and survival in response to nutrient and hormonal signals. mTORC1 is activated in response to growth factors or amino-acids. Amino-acid-signaling to mTORC1 is mediated by Rag GTPases, which cause amino-acid-induced relocalization of mTOR within the endomembrane system. Growth factor-stimulated mTORC1 activation involves AKT1-mediated phosphorylation of TSC1-TSC2, which leads to the activation of the RHEB GTPase that potently activates the protein kinase activity of mTORC1. Activated mTORC1 up-regulates protein synthesis by phosphorylating key regulators of mRNA translation and ribosome synthesis. mTORC1 phosphorylates EIF4EBP1 and releases it from inhibiting the elongation initiation factor 4E (eiF4E). mTORC1 phosphorylates and activates S6K1 at 'Thr-421', which then promotes protein synthesis by phosphorylating PDCD4 and targeting it for degradation. mTORC2 is also activated by growth factors, but seems to be nutrient- insensitive. mTORC2 seems to function upstream of Rho GTPases to regulate the actin cytoskeleton, probably by activating one or more Rho-type guanine nucleotide exchange factors. mTORC2 promotes the serum-induced formation of stress-fibers or F-actin. mTORC2 plays a critical role in AKT1 'Ser-473' phosphorylation, which may facilitate the phosphorylation of the activation loop of AKT1 on 'Thr-308' by PDK1 which is a prerequisite for full activation. mTORC2 regulates the phosphorylation of SGK1 at 'Ser-422'. mTORC2 also modulates the phosphorylation of PRKCA on 'Ser-657'
Target of rapamycin complex subunit LST8 (MLST8, UniProt Q9BVC4). Subunit of both mTORC1 and mTORC2, which regulates cell growth and survival in response to nutrient and hormonal signals. mTORC1 is activated in response to growth factors or amino acids. Growth factor-stimulated mTORC1 activation involves a AKT1-mediated phosphorylation of TSC1-TSC2, which leads to the activation of the RHEB GTPase that potently activates the protein kinase activity of mTORC1. Amino acid-signaling to mTORC1 requires its relocalization to the lysosomes mediated by the Ragulator complex and the Rag GTPases. Activated mTORC1 up-regulates protein synthesis by phosphorylating key regulators of mRNA translation and ribosome synthesis. mTORC1 phosphorylates EIF4EBP1 and releases it from inhibiting the elongation initiation factor 4E (eiF4E). mTORC1 phosphorylates and activates S6K1 at 'Thr-389', which then promotes protein synthesis by phosphorylating PDCD4 and targeting it for degradation. Within mTORC1, LST8 interacts directly with MTOR and enhances its kinase activity. In nutrient-poor conditions, stabilizes the MTOR-RPTOR interaction and favors RPTOR-mediated inhibition of MTOR activity. mTORC2 is also activated by growth factors, but seems to be nutrient-insensitive. mTORC2 seems to function upstream of Rho GTPases to regulate the actin cytoskeleton, probably by activating one or more Rho-type guanine nucleotide exchange factors. mTORC2 promotes the serum-induced formation of stress-fibers or F-actin. mTORC2 plays a critical role in AKT1 'Ser-473' phosphorylation, which may facilitate the phosphorylation of the activation loop of AKT1 on 'Thr-308' by PDK1 which is a prerequisite for full activation. mTORC2 regulates the phosphorylation of SGK1 at 'Ser-422'. mTORC2 also modulates the phosphorylation of PRKCA on 'Ser-657'.
Rapamycin-insensitive companion of mTOR (RICTOR, UniProt Q6R327). Subunit of mTORC2, which regulates cell growth and survival in response to hormonal signals. mTORC2 is activated by growth factors, but, in contrast to mTORC1, seems to be nutrient-insensitive. mTORC2 seems to function upstream of Rho GTPases to regulate the actin cytoskeleton, probably by activating one or more Rho-type guanine nucleotide exchange factors. mTORC2 promotes the serum-induced formation of stress-fibers or F-actin. mTORC2 plays a critical role in AKT1 'Ser-473' phosphorylation, which may facilitate the phosphorylation of the activation loop of AKT1 on 'Thr-308' by PDK1 which is a prerequisite for full activation. mTORC2 regulates the phosphorylation of SGK1 at 'Ser-422'. mTORC2 also modulates the phosphorylation of PRKCA on 'Ser-657'. Plays an essential role in embryonic growth and development.